Organism: Mus musculus (Mouse)

Sub-pathway: S-adenosylmethioninamine from S-adenosyl-L-methionine
Step 1 of 1: S-adenosylmethionine decarboxylase proenzyme 1, gene Amd1, UniProt P0DMN7, EC 4.1.1.50
  S-adenosyl-L-methionine + H(+) = S-adenosyl 3-(methylsulfanyl)propylamine + CO2 [RHEA:15981]
  Cofactors: pyruvate
  Function: Essential for biosynthesis of the polyamines spermidine and spermine. Promotes maintenance and self-renewal of embryonic stem cells, by maintaining spermine levels.
Step 1 of 1: S-adenosylmethionine decarboxylase proenzyme 2, gene Amd2, UniProt D3Z6H8, EC 4.1.1.50
  S-adenosyl-L-methionine + H(+) = S-adenosyl 3-(methylsulfanyl)propylamine + CO2 [RHEA:15981] PMID:7890685, PMID:9620866
  Cofactors: pyruvate
  Function: Essential for biosynthesis of the polyamines spermidine and spermine. Promotes maintenance and self-renewal of embryonic stem cells, by maintaining spermine levels.

Pathway: S-adenosylmethioninamine biosynthesis (amine and polyamine biosynthesis) in Mus musculus (Mouse).
